Pathway figure: Cdk1 Targets Srs2 to Complete Synthesis-Dependent Strand Annealing and to Promote Recombinational Repair
Paper: Cdk1 Targets Srs2 to Complete Synthesis-Dependent Strand Annealing and to Promote Recombinational Repair. Marco Saponaro, et al. PLoS Genet. 2010 Feb;6(2):e1000858. PMC2829061, Figure 7
Text mining of the figure suggests these Homo sapiens genes: SRS2, CDK1, RAD51, SIX5

Caption: Srs2 removes toxic Rad51 filaments by translocating on ss-DNA. In response to a DSB, Cdk1 targets Srs2 helicase to dismantle the D-loops, thus allowing SDSA pathway that limits DNA exchanges. When Srs2 phosphorylation is prevented, unscheduled sumoylation takes over and the DSB is channeled into the Slx5-dependent pathway.
